Kinetic measurements of one enzymatic reaction
Escherichia coli: phosphoenolpyruvate---glycerone phosphotransferase (EC 2.7.1.121), dhaK (P76015), dhaL (P76014), dhaM (P37349). Source: Phosphoenolpyruvate- and ATP-dependent dihydroxyacetone kinases: covalent substrate-binding and kinetic mechanism (PMID 15476397).
  forward direction; pH 7.5, 30 °C; concentration(unknown compound) 5e-07 M, Km(Glyceraldehyde) 0.00011 M, kcat/Km(Glyceraldehyde) 1833 M^-1 s^-1, concentration(Glyceraldehyde) 0 to 0.0004 M, concentration(Phosphoenolpyruvate) 0.001 M, concentration(unknown compound) 3.7e-06 M, kcat 0.2083 s^-1
  forward direction; inhibited by 1-Chloro-3-hydroxyacetone; rate law Competitive inhibition; pH 7.5, 30 °C; Ki(1-Chloro-3-hydroxyacetone) 0.00015 M, concentration(unknown compound) 5e-07 M, concentration(unknown compound) 1.7e-06 M, concentration(1-Chloro-3-hydroxyacetone) 0 to 0.0003 M

Reaction: Phosphoenolpyruvate + Glyceraldehyde <-> Pyruvate + Glyceraldehyde 3-phosphate (SABIO-RK)